Disease: CHARGE syndrome
KEGG disease H00556
Category: Congenital malformation

CHARGE syndrome is a rare, usually sporadic disorder with multiple congenital anomalies. CHARGE is an acronym for the six prevalent clinical features of the disease, namely, coloboma, heart defect, atresia of choanae, retardation of growth and development, genital hypoplasia, and ear anomalies/deafness. Abnormal semicircular canals, arhinencephaly, and rhombencephalic dysfunctions are also considered as important features. Nearly 2/3 of cases harbor mutations within the CHD7 gene.

[Genes]
CHD7 (chromodomain helicase DNA binding protein 7)
SEMA3E (semaphorin 3E)

[Classification]
Human diseases in ICD-11 classification > 20 Developmental anomalies > Multiple developmental anomalies or syndromes > LD2F  Syndromes with multiple structural anomalies, without predominant body system involvement

[Cross-references]
ICD-11: LD2F.1Y
MeSH: D058747
OMIM: 214800

[References]
Pampal A. CHARGE: an association or a syndrome? Int J Pediatr Otorhinolaryngol 74:719-22 (2010) doi:10.1016/j.ijporl.2010.03.019
Sanlaville D and Verloes A. CHARGE syndrome: an update. Eur J Hum Genet 15:389-99 (2007) doi:10.1038/sj.ejhg.5201778
Lalani SR et al. SEMA3E mutation in a patient with CHARGE syndrome. J Med Genet 41:e94 (2004) doi:10.1136/jmg.2003.017640
